EC 1.1.1.134: dTDP-6-deoxy-L-talose 4-dehydrogenase (NADP+) (BRENDA)
Reaction: dTDP-6-deoxy-beta-L-talose + NADP+ = dTDP-4-dehydro-beta-L-rhamnose + NADPH + H+
Class: Oxidoreductases > Acting on the CH-OH group of donors > With NAD+ or NADP+ as acceptor
Synonyms: dehydrogenase, thymidine diphospho-6-deoxy-L-talose, dTDP-6-deoxy-L-talose dehydrogenase (4-reductase), TDP-6-deoxy-L-talose dehydrogenase, thymidine diphospho-6-deoxy-L-talose dehydrogenase
KEGG pathways: Biosynthesis of secondary metabolites; Polyketide sugar unit biosynthesis

Gaugler, R.W.; Gabriel, O. Biological mechanisms involved in the formation of deoxy sugars. VII. Biosynthesis of 6-deoxy-L-talose (1973), J. Biol. Chem., 248, 6041-6049.
Organisms: Escherichia coli, Escherichia coli 45
Protein: 045 [Escherichia coli, Escherichia coli 45]
Natural substrates and products: TDP-6-deoxy-D-xylo-4-hexosulose + NADPH -> TDP-6-deoxy-L-talose + NADP+ [Escherichia coli, Escherichia coli 45]
Substrates and products: TDP-6-deoxy-D-xylo-4-hexosulose + NADPH -> TDP-6-deoxy-L-talose + NADP+ (product: via TDP-6-deoxy-L-lyxo-4-hexosulose, enzyme-bound intermediate) [Escherichia coli, Escherichia coli 45]
Cofactors: NADPH (cofactor) [Escherichia coli]